Automatic matches of the figure's words to Drosophila melanogaster gene names (unchecked): piwi, aub, te, AGO3

Caption: A. The siRNA pathway: Double-stranded “trigger” RNAs (hairpin), derived from the inverted terminal repeats of a DNA transposon in the case illustrated, are processed and then cleaved into 21 to 24 nt siRNAs by the dicer family of proteins (light green amorphous shape). A single-strand siRNA (short red line) complementary to the transposon mRNA is selectively incorporated into the Argonaute containing RISC complex (blue amorphous shape with short red line). The siRNA directs RISC to complementary sequences in transposon mRNA (long red line), leading to its post-transcriptional destruction. The figure was drawn based on concepts presented in the following reviews, , . B. The piRNA pathway: A primary piRNA transcript (wavy blue line) generated from a piRNA cluster (blue rectangle) that contains sequences derived from TEs (darker blue rectangle inset) is processed into mature 24–35 nt piRNAs (small blue line). Binding of the mature piRNA by the Piwi/Aubergine protein (color?…make different from Ago3 and panel A) allows it to be directed to complementary sequences in TE mRNA (red line). Endonucleolytic cleavage (scissor) 10 nt from the 5’ end of the small RNA and 3’ processing liberates a secondary sense strand transposon piRNA (red line), which associates with the Argonaute 3 protein (color?…make different from Aubergine and panel A). The binding of this complex to complementary sequences in the original precursor piRNA, followed by endonucleolytic cleavage and 3’ processing liberates, generates a secondary antisense piRNA that can be directed to TE mRNA. This reiterative cycle (e.g., a “ping-pong” cycle) can lead to the destruction of transposon mRNA in the germ line. The piRNA model was redrawn based on concepts and models presented in the following papers, , , and for the example illustrated is from Drosophila; however, a similar pathway likely operates in mammalian cells (see text for details).
Paper: Dynamic interactions between transposable elements and their hosts. Henry L. Levin, et al. Nat Rev Genet. ;12(9):615-627. PMC3192332, F3
Pathway figure: Dynamic interactions between transposable elements and their hosts
